Homomethionine (cpd17403) in ModelSEED biochemistry

formula C6H13NO2S, charge 0; SMILES CSCCC[C@H]([NH3+])C(=O)[O-]; InChIKey SFSJZXMDTNDWIX-YFKPBYRVSA-N

Synonyms: (2S)-2-amino-5-(methylsulfanyl)pentanoate; L-homomethionine

KEGG C17213; MetaCyc HOMOMETHIONINE

Formed in:
- L-Amino acid + 2-Oxo-5-methylthiopentanoic acid <=> 2-Oxo acid + Homomethionine (rxn14118, EC 2.6.1.-)
- 2-Oxo-5-methylthiopentanoic acid + Amino-Acids-20 <=> Homomethionine + 2-Oxo-carboxylates (rxn23780, EC 2.6.1.-)
- L-Methionine + 2-Oxo-5-methylthiopentanoic acid <=> 4-methylthio 2-oxobutyrate + Homomethionine (rxn37767, EC 2.6.1.-)
- L-Alanine + 2-Oxo-5-methylthiopentanoic acid <=> Pyruvate + Homomethionine (rxn37768, EC 2.6.1.-)
Consumed in:
- 2 NADPH + 2 O2 + 2 H+ + Homomethionine => 3 H2O + 2 NADP + CO2 + 4-Methylthiobutanaldoxime (rxn13984, EC 1.14.13.-)
- NADPH + O2 + Homomethionine => H2O + NADP + N-hydroxyhomomethionine (rxn23316, EC 1.14.13.-)
- NADPH + O2 + Homomethionine => NADP + CO2 + 4-Methylthiobutanaldoxime (rxn30807)
- O2 + Homomethionine + Reduced flavin <=> H2O + 2 H+ + Flavin + N-hydroxyhomomethionine (rxn43173)
- 2 O2 + Homomethionine + 2 Reduced flavin <=> 3 H2O + CO2 + 2 H+ + 2 Flavin + 4-Methylthiobutanaldoxime (rxn48315)